arginine dependent acid resistance

1 reaction in ModelSEED biochemistry, ordered through shared intermediates.

1. L-arginine carboxy-lyase (agmatine-forming) (rxn00405): L-Arginine + H+ => CO2 + Agmatine. EC 4.1.1.19

Classes: Acid Resistance; Putrescine Biosynthesis; Spermidine Biosynthesis; L-arginine Degradation; Amine and Polyamine Biosynthesis; Detoxification; Proteinogenic Amino Acid Degradation; Amino Acid Degradation; Degradation/Utilization/Assimilation

Contained in: putrescine biosynthesis I; L-arginine degradation III (arginine decarboxylase/agmatinase pathway); L-arginine degradation IV (arginine decarboxylase/agmatine deiminase pathway); putrescine biosynthesis II; spermidine biosynthesis III; putrescine biosynthesis IV; superpathway of polyamine biosynthesis II; superpathway of polyamine biosynthesis I; superpathway of L-arginine, putrescine, and 4-aminobutanoate degradation; superpathway of arginine and polyamine biosynthesis; superpathway of L-arginine and L-ornithine degradation